MYO1C (myosin IC)
Signalling relations curated in SPIKE. Organism: Homo sapiens.

- Member of: Myo (family)
- Upstream: MYC inhibits (-) MYO1C by transcription regulation. MYC putative target genes [Zeller 2006, PMID 17093053]
- Interacts with: MAP3K3 (Y2H) [PMID 14743216, 17145710]; CIAO1 (Y2H) [PMID 17145710, 17353931]; MPRIP [PMID 14743216]; DCHS1 [PMID 16514417]; POLR1E (Y2H) [PMID 16514417, 17145710]; IKBKG (Y2H) [PMID 14743216, 17145710]; POLR1B (Y2H) [PMID 17145710]; GRB2 (Y2H) [PMID 17145710]; WRAP73 (Y2H) [PMID 17145710, 17353931]; EIF4A2 (IP) [PMID 17353931]; FBL (Y2H) [PMID 17145710]; CALM1 [PMID 17050716]; GIPC1 (Y2H) [PMID 17145710, 17353931]; NEK6 (Y2H) [PMID 17145710, 17353931]; RIPK3 (Y2H) [PMID 14743216, 17145710]; PTP4A3 (Y2H) [PMID 17145710, 17353931]; CDH23 [PMID 17050716]; PHLDA3 (Y2H) [PMID 17145710, 17353931]